Location and role of Gtl2-Dio3 target genes in the Wnt and PI3K-Akt signaling pathway
Network analysis reveals potential mechanisms that determine the cellular identity of keratinocytes and corneal epithelial cells through the Hox/Gtl2-Dio3 miRNA axis. Yanjie Guo, et al. Front Cell Dev Biol. 2025;13(NA). PMC11782130, F7

The location and role of Gtl2-Dio3 target genes in the Wnt and PI3K-Akt signaling pathway. Shown is schematic representation of the Wnt and PI3K-Akt signaling pathways. The Gtl2-Dio3 target genes in the Wnt and PI3K-Akt signaling pathway were labeled in red

Candidate Homo sapiens genes, from OCR of the figure and alias matching: VTN, SPP1, COL4A6, RELN, COL6A3, LAMA5, EFNA5, ANGPT1, EFNA1, FGF7, ANGPT2, IGF1, FGFR2, EPHA2, TEK, NGFR, PDGFRA, EGFR, GHR, IFNAR2, OSMR, SFRP2, SFRP1, SFRP4, DKK2, SHISA6, SHISA4, BCR, LRP5, LRP6, SYK, IRS1, AXIN2, PIK3R5, PRKCB, CTNNB1, PIK3R1, MYLK, RHOA, PIP5K1B, TLE1, TLE4
